A human gene variant entry

## Variations
- mutations; OmimVar: 610690

## Networks
- Valine, leucine and isoleucine degradation (nt06024)

## Diseases
- Methacrylic aciduria (H01349)

The variant described above: HIBCH deficiency
KEGG variant 26275v1, Homo sapiens
Type: Loss of function
Gene: HIBCH  3-hydroxyisobutyryl-CoA hydrolase

## References
- Brown GK et al. beta-hydroxyisobutyryl coenzyme A deacylase deficiency: a defect in valine metabolism associated with physical malformations. Pediatrics 70:532-8 (1982) PMID:7122152
